ZNF808: innate immunity interactions
Curated in InnateDB. Organism: Homo sapiens.

ZNF22 interacts with ZNF808 (physical association). anti tag coimmunoprecipitation, epithelial cell, embryonic kidney cell line, PMID 26186194